TNF signaling pathway
KEGG reference pathway map04668
Class: Environmental Information Processing > Signal transduction

Tumor necrosis factor (TNF), as a critical cytokine, can induce a wide range of intracellular signal pathways including apoptosis and cell survival as well as inflammation and immunity. Activated TNF is assembled to a homotrimer and binds to its receptors (TNFR1, TNFR2) resulting in the trimerization of TNFR1 or TNFR2. TNFR1 is expressed by nearly all cells and is the major receptor for TNF (also called TNF-alpha). In contrast, TNFR2 is expressed in limited cells such as CD4 and CD8 T lymphocytes, endothelial cells, microglia, oligodendrocytes, neuron subtypes, cardiac myocytes, thymocytes and human mesenchymal stem cells. It is the receptor for both TNF and LTA (also called TNF-beta). Upon binding of the ligand, TNFR mediates the association of some adaptor proteins such as TRADD or TRAF2, which in turn initiate recruitment of signal transducers. TNFR1 signaling induces activation of many genes, primarily controlled by two distinct pathways, NF-kappa B pathway and the MAPK cascade, or apoptosis and necroptosis. TNFR2 signaling activates NF-kappa B pathway including PI3K-dependent NF-kappa B pathway and JNK pathway leading to survival.

## Interactions and regulation
  TNF activates TNFRSF1A.
  TNFRSF1A activates TRADD.
  TNFRSF1A dissociates from BAG4.
  TRAF2/TRAF5 activates MAP3K7, MAP3K14 and BIRC2_3.
  BIRC2_3 ubiquitinates RIPK1.
  RIPK1 activates IKBKG.
  MAP3K7 phosphorylates MAP2K4/MAP2K7, MAP2K3/MAP2K6 and IKBKB.
  MAP2K3/MAP2K6 phosphorylates P38.
  P38 activates CEBPB.
  P38 acts indirectly on RPS6KA5/RPS6KA4.
  RPS6KA5/RPS6KA4 activates CREB1 group (CREB1, CREB3, ATF2, ATF4, CREB5, ATF6B).
  MAP2K4/MAP2K7 phosphorylates JNK.
  JNK acts indirectly on JUN/FOS.
  JNK activates ITCH by phosphorylation.
  ITCH inhibits CFLAR.
  CFLAR inhibits CASP8/CASP10.
  CASP8/CASP10 activates CASP7 and CASP3.
  IKBKB phosphorylates NFKBIA.
  NFKBIA dissociates from RELA/NFKB1.
  RELA/NFKB1 induces expression of CFLAR.
  MAP3K14 phosphorylates IKBKA.
  MAP3K5 activates MAP2K4/MAP2K7.
  MAP3K8 activates MAP2K4/MAP2K7.
  MAP3K8 phosphorylates MAP2K1.
  MAP2K1 phosphorylates ERK.
  ERK acts indirectly on RPS6KA5/RPS6KA4.
  ADAM17 binds RHBDF.
  RHBDF binds FRMD8.
  RIPK1 binds RIPK3.
  RIPK3 phosphorylates MLKL.
  MLKL activates PGAM5.
  RIPK1 activates FADD by phosphorylation.
  FADD activates CASP8/CASP10.
  PGAM5 activates DNM1L by dephosphorylation.
  TNF/LTA activates TNFRSF1B.
  TNFRSF1B activates TRAF2 and DAB2IP.
  TNFRSF1B indirectly activates IRF1.
  TRAF2 activates PIK3CA_B_D/PIK3R1_2_3, MAP3K14 and BIRC2_3.
  MAP3K14 phosphorylates IKBKG/IKBKB/IKBKA.
  IKBKG/IKBKB/IKBKA phosphorylates NFKBIA.
  PIK3CA_B_D/PIK3R1_2_3 acts indirectly on AKT (phosphorylation).
  BIRC2_3 activates RIPK1.
  RIPK1 activates MAP2K3.
  MAP2K3 phosphorylates P38.
  DAB2IP acts indirectly on JNK.
  JNK phosphorylates JUN.
  IRF1 induces expression of IFNB.

## Orthologs on the map
  phosphatidylinositol-4,5-bisphosphate 3-kinase catalytic subunit alpha/beta/delta (PIK3CA_B_D, K00922) [EC 2.7.1.153]: human PIK3CA, PIK3CB, PIK3CD, PIK3CG
  matrix metalloproteinase-3 (stromelysin 1, progelatinase) (MMP3, K01394) [EC 3.4.24.17]: human MMP3
  matrix metalloproteinase-9 (gelatinase B) (MMP9, K01403) [EC 3.4.24.35]: human MMP9
  caspase 3 (CASP3, K02187) [EC 3.4.22.56]: human CASP3
  FAS-associated death domain protein (FADD, K02373): human FADD
  nuclear factor NF-kappa-B p105 subunit (NFKB1, K02580): human NFKB1
  phosphoinositide-3-kinase regulatory subunit alpha/beta/delta (PIK3R1_2_3, K02649): human P3R3URF-PIK3R3, PIK3R5, PIK3R1, PIK3R2, PIK3R3
  receptor-interacting serine/threonine-protein kinase 1 (RIPK1, RIP1, K02861) [EC 2.7.11.1]: human RIPK1
  tumor necrosis factor superfamily, member 2 (TNF, TNFA, K03156): human TNF
  tumor necrosis factor receptor superfamily member 1A (TNFRSF1A, TNFR1, K03158): human TNFRSF1A
  tumor necrosis factor receptor type 1-associated DEATH domain protein (TRADD, K03171): human TRADD
  TNF receptor-associated factor 1 (TRAF1, K03172): human TRAF1
  TNF receptor-associated factor 2 (TRAF2, K03173) [EC 2.3.2.27]: human TRAF2
  TNF receptor-associated factor 3 (TRAF3, K03174): human TRAF3
  mitogen-activated protein kinase kinase 1 (MAP2K1, MEK1, K04368) [EC 2.7.12.2]: human MAP2K1
  mitogen-activated protein kinase 1/3 (ERK, MAPK1_3, K04371) [EC 2.7.11.24]: human MAPK1, MAPK3; budding yeast FUS3, KSS1
  cyclic AMP-dependent transcription factor ATF-4 (ATF4, CREB2, K04374): human ATF4
  proto-oncogene protein c-fos (FOS, K04379): human FOS
  tumor necrosis factor receptor superfamily member 6 (TNFRSF6, FAS, K04390): human FAS
  caspase 7 (CASP7, K04397) [EC 3.4.22.60]: human CASP7
  caspase 8 (CASP8, K04398) [EC 3.4.22.61]: human CASP8
  caspase 10 (CASP10, K04400) [EC 3.4.22.63]: human CASP10
  TAK1-binding protein 1 (MAP3K7IP1, TAB1, K04403): human TAB1
  TAK1-binding protein 2 (MAP3K7IP2, TAB2, K04404): human TAB2
  mitogen-activated protein kinase kinase kinase 8 (MAP3K8, COT, K04415) [EC 2.7.11.25]: human MAP3K8
  mitogen-activated protein kinase kinase kinase 5 (MAP3K5, ASK1, K04426) [EC 2.7.11.25]: human MAP3K5
  mitogen-activated protein kinase kinase kinase 7 (MAP3K7, TAK1, K04427) [EC 2.7.11.25]: human MAP3K7
  mitogen-activated protein kinase kinase 4 (MAP2K4, MKK4, K04430) [EC 2.7.12.2]: human MAP2K4
  mitogen-activated protein kinase kinase 7 (MAP2K7, MKK7, K04431) [EC 2.7.12.2]: human MAP2K7
  mitogen-activated protein kinase kinase 3 (MAP2K3, MKK3, K04432) [EC 2.7.12.2]: human MAP2K3
  mitogen-activated protein kinase kinase 6 (MAP2K6, MKK6, K04433) [EC 2.7.12.2]: human MAP2K6
  mitogen-activated protein kinase 8/9/10 (c-Jun N-terminal kinase) (JNK, K04440) [EC 2.7.11.24]: human MAPK8, MAPK9, MAPK10
  p38 MAP kinase (P38, K04441) [EC 2.7.11.24]: human MAPK14, MAPK11, MAPK13, MAPK12; budding yeast HOG1
  ribosomal protein S6 kinase alpha-5 (RPS6KA5, MSK1, K04445) [EC 2.7.11.1]: human RPS6KA5
  transcription factor AP-1 (JUN, K04448): human JUN
  cyclic AMP-dependent transcription factor ATF-2 (ATF2, CREBP1, K04450): human ATF2
  RAC serine/threonine-protein kinase (AKT, K04456) [EC 2.7.11.1]: human AKT3, AKT1, AKT2
  mitogen-activated protein kinase kinase kinase 14 (MAP3K14, NIK, K04466) [EC 2.7.11.25]: human MAP3K14
  inhibitor of nuclear factor kappa-B kinase subunit alpha (IKBKA, IKKA, K04467) [EC 2.7.11.10]: human CHUK
  interleukin 1 beta (IL1B, K04519): human IL1B
  suppressor of cytokine signaling 3 (SOCS3, CIS3, K04696): human SOCS3
  CASP8 and FADD-like apoptosis regulator (CFLAR, FLIP, K04724): human CFLAR
  E3 ubiquitin-protein ligase XIAP (XIAP, BIRC4, K04725) [EC 2.3.2.27]: human XIAP
  NF-kappa-B inhibitor alpha (NFKBIA, K04734): human NFKBIA
  transcription factor p65 (RELA, K04735): human RELA
  tumor necrosis factor receptor superfamily member 1B (TNFRSF1B, TNFR2, K05141): human TNFRSF1B
  interleukin 18 receptor 1 (IL18R1, IL1RRP, K05173): human IL18R1
  interleukin 6 (IL6, K05405): human IL6
  interferon beta (IFNB, K05415): human IFNB1
  leukemia inhibitory factor (LIF, K05419): human LIF
  granulocyte-macrophage colony-stimulating factor (CSF2, GMCSF, K05427): human CSF2
  interleukin 15 (IL15, K05433): human IL15
  vascular endothelial growth factor C/D (VEGFC_D, K05449): human VEGFD, VEGFC
  macrophage colony-stimulating factor 1 (CSF1, MCSF, K05453): human CSF1
  lymphotoxin alpha (TNF superfamily, member 1) (LTA, TNFB, K05468): human LTA
  C-X-C motif chemokine 1/2/3 (CXCL1_2_3, GRO, K05505): human CXCL1, CXCL2, CXCL3
  C-X-C motif chemokine 5/6 (CXCL5_6, SCYB5_6, K05506): human CXCL6, CXCL5
  C-X3-C motif chemokine 1 (CX3CL1, NTT, K05508): human CX3CL1
  E3 ubiquitin-protein ligase Itchy (ITCH, AIP4, K05632) [EC 2.3.2.26]: human ITCH
  cyclic AMP-responsive element-binding protein 1 (CREB1, K05870): human CREB1
  jagged-1 (JAG1, CD339, K06052): human JAG1, JAG2
  disintegrin and metalloproteinase domain-containing protein 17 (ADAM17, TACE, K06059) [EC 3.4.24.86]: human ADAM17
  intercellular adhesion molecule 1 (ICAM1, CD54, K06490): human ICAM1
  selectin, endothelial cell (SELE, CD62E, K06494): human SELE
  vascular cell adhesion molecule 1 (VCAM1, CD106, K06527): human VCAM1
  inhibitor of nuclear factor kappa-B kinase subunit beta (IKBKB, IKKB, K07209) [EC 2.7.11.10]: human IKBKB
  inhibitor of nuclear factor kappa-B kinase subunit gamma (IKBKG, IKKG, K07210): human IKBKG
  matrix metalloproteinase-14 (membrane-inserted) (MMP14, K07763) [EC 3.4.24.80]: human MMP14
  ubiquitin carboxyl-terminal hydrolase CYLD (CYLD, USLP2, K08601) [EC 3.4.19.12]: human CYLD
  receptor-interacting serine/threonine-protein kinase 3 (RIPK3, K08847) [EC 2.7.11.1]: human RIPK3
  mixed lineage kinase domain-like (MLKL, K08849) [EC 2.7.11.1]: human MLKL
  transcription factor jun-B (JUNB, K09028): human JUNB
  cyclic AMP-responsive element-binding protein 5 (CREB5, CREBPA, K09047): human CREB5
  cyclic AMP-responsive element-binding protein 3 (CREB3, K09048): human CREB3, CREB3L4, CREB3L2, CREB3L3, CREB3L1
  cyclic AMP-dependent transcription factor ATF-6 beta (ATF6B, CREBL1, K09049): human ATF6B
  B-cell CLL/lymphoma 3 protein (BCL3, K09258): human BCL3
  interferon regulatory factor 1 (IRF1, K09444): human IRF1
  BCL2-associated athanogene 4 (BAG4, K09558): human BAG4
  TNF receptor-associated factor 5 (TRAF5, K09849): human TRAF5
  CCAAT/enhancer binding protein (C/EBP), beta (CEBPB, K10048): human CEBPB
  nucleotide-binding oligomerization domain-containing protein 2 (NOD2, CARD15, K10165): human NOD2
  tumor necrosis factor, alpha-induced protein 3 (TNFAIP3, A20, K11859) [EC 3.4.19.12]: human TNFAIP3
  prostaglandin-endoperoxide synthase 2 (PTGS2, COX2, K11987) [EC 1.14.99.1]: human PTGS2
  C-C motif chemokine 5 (CCL5, K12499): human CCL5
  C-X-C motif chemokine 10 (CXCL10, IP10, K12671): human CXCL10
  TAK1-binding protein 3 (MAP3K7IP3, TAB3, K12793): human TAB3
  C-C motif chemokine 2 (CCL2, MCP1, K14624): human CCL2
  C-C motif chemokine 20 (CCL20, K14625): human CCL20
  serine/threonine-protein phosphatase PGAM5 (PGAM5, K15637) [EC 3.1.3.16]: human PGAM5
  baculoviral IAP repeat-containing protein 2/3 (BIRC2_3, K16060): human BIRC2, BIRC3
  endothelin-1 (EDN1, K16366): human EDN1
  ribosomal protein S6 kinase alpha-4 (RPS6KA4, MSK2, K16510) [EC 2.7.11.1]: human RPS6KA4
  dynamin 1-like protein (DNM1L, DNM1, K17065) [EC 3.6.5.5]: human DNM1L; budding yeast DNM1
  interferon gamma inducible protein 47 (IFI47, K17072)
  disabled homolog 2-interacting protein (DAB2IP, AIP1, K19901): human DAB2IP
  FERM domain-containing protein 8 (FRMD8, K23972): human FRMD8
  inactive rhomboid protein (RHBDF, K27588): human RHBDF1, RHBDF2

## Network elements (human)
  Extrinsic apoptotic pathway (N00145)
  TNF-NFKB signaling pathway (N00151)
  TNF-IRF1 signaling pathway (N00374)
  TNF-p38 signaling pathway (N00444)
  TNF-JNK signaling pathway (N00446)
  Regulation of extrinsic apoptotic pathway, XIAP (N01583)

## Related pathways
  MAPK signaling pathway (map04010)
  NF-kappa B signaling pathway (map04064)
  Ubiquitin mediated proteolysis (map04120)
  PI3K-Akt signaling pathway (map04151)
  Apoptosis (map04210)

## Cross-references
  GO: 0033209

## References
  Chu WM. Tumor necrosis factor. Cancer Lett 328:222-5 (2013) doi:10.1016/j.canlet.2012.10.014
  Shuh M et al. Tumor Necrosis Factor-alpha: Life and Death of Hepatocytes During Liver Ischemia/Reperfusion Injury. Ochsner J 13:119-30 (2013)
  MacEwan DJ. TNF receptor subtype signalling: differences and cellular consequences. Cell Signal 14:477-92 (2002) doi:10.1016/S0898-6568(01)00262-5
  Newton K and Dixit VM. Signaling in innate immunity and inflammation. Cold Spring Harb Perspect Biol 4:a006049 (2012) doi:10.1101/cshperspect.a006049
  Pomerantz JL and Baltimore D. NF-kappaB activation by a signaling complex containing TRAF2, TANK and TBK1, a novel IKK-related kinase. EMBO J 18:6694-704 (1999) doi:10.1093/emboj/18.23.6694
  Naude PJ et al. Tumor necrosis factor receptor cross-talk. FEBS J 278:888-98 (2011) doi:10.1111/j.1742-4658.2011.08017.x
  Faustman D and Davis M. TNF receptor 2 pathway: drug target for autoimmune diseases. Nat Rev Drug Discov 9:482-93 (2010) doi:10.1038/nrd3030
  Chan FK et al. A role for tumor necrosis factor receptor-2 and receptor-interacting protein in programmed necrosis and antiviral responses. J Biol Chem 278:51613-21 (2003) doi:10.1074/jbc.M305633200
  Lee MY et al. iRhoms; Its Functions and Essential Roles. Biomol Ther (Seoul) 24:109-14 (2016) doi:10.4062/biomolther.2015.149
  PubMed ids linked to this entry: 10581243, 11897488, 14532286, 20489699, 21232019, 22296764, 23085193, 23531747, 26869525
